Curated chemical-gene interactions, Comparative Toxicogenomics Database
Organism: Homo sapiens

The compound results in increased expression of mRNA:
- CD69, CXCL8, CXCR1, IFNG, IL1A, IL6, LCP2, MGST1, MT1E, MT1F, MT1G, MT1H, MT1X, MT2A, NAMPT (PMID 26528891)

The compound analog results in increased expression of mRNA:
- CCL2, CXCL8 (PMID 24104198)

The compound binds to protein:
- ALB (PMID 8027947)

Effects on cell and tissue processes:
- the compound analog results in increased cell death, in Monocytes (PMID 24104198)
- the compound results in increased protein modification process, in Microsomes, Liver (PMID 26528891)

Compound: tolmetin glucuronide (MeSH C056583)
